Relations of Homo sapiens KLHL22 in Comparative Toxicogenomics Database, through Pathway Commons
This database curates links between chemicals and genes. Its gene-to-gene pairs are inferred by rule, often only because both genes are linked to the same chemical, so the cited papers may not show a direct effect.

KLHL22 has its expression controlled by INS [PMID 28628672].
KLHL22 is affected by 3-isobutyl-1-methyl-7H-xanthine [PMID 28628672]; 4,4'-sulfonyldiphenol [PMID 28628672]; CGP 52608 [PMID 28238834]; Copper [PMID 24690739]; aflatoxin B1 [PMID 30157460]; bisphenol F [PMID 28628672]; caffeine [PMID 35688186]; carbamazepine [PMID 25979313]; cisplatin [PMID 27594783]; dexamethasone [PMID 28628672]; disulfiram [PMID 24690739]; doxorubicin [PMID 29803840]; indometacin [PMID 28628672]; ivermectin [PMID 32959892]; sodium arsenite [PMID 34032870]; urethane [PMID 28818685]; valproic acid [PMID 23179753, 28001369, 29154799].
KLHL22 is in a complex with RORA.